Organism: Escherichia coli O157:H7 (strain EC4115 / EHEC)

Member: L-fucose mutarotase, gene fucU (ECH74115_4068), UniProt B5Z4C4, EC 5.1.3.29
  alpha-L-fucose = beta-L-fucose [RHEA:25580]
  Location: Cytoplasm
  Function: Involved in the anomeric conversion of L-fucose.
  Evidence for the pathway: by sequence model

Pathway: L-fucose metabolism (carbohydrate metabolism) in Escherichia coli O157:H7 (strain EC4115 / EHEC).
